tle3a (ZFIN:ZDB-GENE-990415-86)
Organism: Danio rerio
Type: Gene Ontology causal activity model

Annotated activities:
- tle3a acts causally upstream of or within sclerotome development [PMID 28630873]
- tle3a acts causally upstream of or within regulation of retinoic acid biosynthetic process [PMID 20850014]
- tle3a has protein binding; input tcf7l1a [PMID 25371059]
- tle3a has protein binding; input lbx2 [PMID 25371059]